MNXR176758: RXN-2942.c

Reaction: INDOLE-3-ACETYL-POLYPEPTIDE = (indol-3-yl)acetate + POLYPEPTIDE
Not balanced or not checked.

The same reaction in each source database:
- ModelSEED rxn23819 (RXN-2942.c): Indoleacetate + POLYPEPTIDE = INDOLE-3-ACETYL-POLYPEPTIDE
